Phf7 mouse PMID:31189663
Organism: Mus musculus
Type: Gene Ontology causal activity model
Gene products: Phf7

Activities:
1. activity of Phf7 [mutant phenotype: PMID 31189663]
   is causally upstream of or within single fertilization [mutant phenotype: PMID 31189663]

2. activity of Phf7 [mutant phenotype: PMID 31189663]
   is causally upstream of or within step 3 (maintenance of protein location) [mutant phenotype: PMID 31189663]

3. maintenance of protein location
   histone retention

4. histone binding, enabled by Phf7 [direct assay: PMID 31189663]

5. histone H2A ubiquitin ligase activity, enabled by Phf7 [direct assay: PMID 31189663]